Pathway figure: Plant hormone signal transduction pathway
Paper: Transcriptional Regulatory Network of GA Floral Induction Pathway in LA Hybrid Lily. Wenqi Li, et al. Int J Mol Sci. 2019 Jun;20(11):2694. PMC6600569, F23

Caption: Plant hormone signal transduction pathway. The red boxes indicate Unigenes were assigned to the metabolic pathways.
